MNXR187918: reaction in the MetaNetX namespace

Reaction: diphosphate + a 2-thiouridine34 in tRNA + PROT-CYS + AMP + Acceptor = C15812 + a uridine34 in tRNA + a reduced two electron carrier + ATP
Not balanced or not checked.
Compounds:
- diphosphate (MNXM11; chebi:33019), HO7P2, charge -3, SMILES [H]OP(=O)([O-])OP(=O)([O-])[O-]
- a 2-thiouridine34 in tRNA (MNXM22213; metacycM:tRNA-2-thiouridine34), C9H10N2O11P2S*2, charge -2, SMILES [*]OP(=O)([O-])OC[C@H]1O[C@@H](N2C=CC(=O)NC2=S)[C@H](O)[C@@H]1OP(=O)([O-])O[*]
- PROT-CYS (MNXM680837; seedM:cpd27814), C3H5NOS*2, charge 0, SMILES [*][NH2+][C@@H](C[S-])C([*])=O
- AMP (MNXM728294; chebi:456215), C10H12N5O7P, charge -2, SMILES NC1=NC=NC2=C1N=CN2[C@@H]1O[C@H](COP(=O)([O-])[O-])[C@@H](O)[C@H]1O
- Acceptor (MNXM8975; keggC:C00028)
- C15812 (MNXM163766; seedM:cpd14548)
- a uridine34 in tRNA (MNXM22235; metacycM:tRNA-uridine34), C9H10N2O12P2*2, charge -2, SMILES [*]OP(=O)([O-])OC[C@H]1O[C@@H](N2C=CC(=O)NC2=O)[C@H](O)[C@@H]1OP(=O)([O-])O[*]
- a reduced two electron carrier (MNXM36; metacycM:Donor-H2), H4*, charge 0, SMILES [H][*]([H])([H])[H]
- ATP (MNXM3; chebi:30616), C10H12N5O13P3, charge -4, SMILES NC1=NC=NC2=C1N=CN2[C@@H]1O[C@H](COP(=O)([O-])OP(=O)([O-])OP(=O)([O-])[O-])[C@@H](O)[C@H]1O

The same reaction in each source database:
- ModelSEED rxn48300: ATP + C15812 + Donor-H2 + tRNA-uridine34 = PPi + AMP + H+ + Acceptor + PROT-CYS + tRNA-2-thiouridine34
